Inadequate DNA repair
Key event 155, AOP-Wiki

Level of organisation: Cellular
Cell type: cell
Organ: organ
Component: process DNA repair (GO:0006281), object deoxyribonucleic acid (CHEBI:16991), action abnormal
Upstream events: Alkylation, DNA; Increase, DNA strand breaks; Increase, Oxidative DNA damage; Bulky DNA adducts, increase; Increased, DNA damage and mutation
Downstream events: Increase, Mutations; Increase, Chromosomal aberrations; Increase, DNA strand breaks; Occurrence of Cataracts
Taxa (evidence): mouse (high), rat (moderate), Syrian golden hamster (moderate), Homo sapiens (high), cow (low)
Life stages: All life stages (high)
Sex: Unspecific (high)

Part of:
- Alkylation of DNA in male pre-meiotic germ cells leading to heritable mutations (AOP 15, as key event)
- Alkylation of DNA leading to cancer 1 (AOP 139, as key event)
- Alkylation of DNA leading to cancer 2 (AOP 141, as key event)
- Deposition of energy leading to lung cancer (AOP 272, as key event)
- Oxidative DNA damage leading to chromosomal aberrations and mutations (AOP 296, as key event)
- Alkylation of DNA leading to decreased sperm count (AOP 322, as key event)
- Increase in reactive oxygen species leading to growth inhibition via oxidative DNA damage and cell cycle disruption (AOP 324, as key event)
- Increase in reactive oxygen species leading to growth inhibition via oxidative DNA damage and cell death (AOP 325, as key event)
- Bulky DNA adducts leading to mutations (AOP 397, as key event)
- Deposition of Energy by Ionizing Radiation leading to Acute Myeloid Leukemia (AOP 432, as key event)
- DNA damage and mutations leading to Metastatic Breast Cancer (AOP 443, as key event)
- Deposition of energy leading to occurrence of cataracts (AOP 478, as key event)
- Excessive reactive oxygen species leading to growth inhibition via oxidative DNA damage (AOP 602, as key event)
- Bulky DNA adducts leading to chromosomal aberrations and mutations (AOP 644, as key event)

How it works:
DNA lesions may result from the formation of DNA adducts (i.e., covalent modification of DNA by chemicals), or by the action of agents such as radiation that may produce strand breaks or modified nucleotides within the DNA molecule. These DNA lesions are repaired through several mechanistically distinct pathways that can be categorized as follows:
- Damage reversal acts to reverse the damage without breaking any bonds within the sugar phosphate backbone of the DNA. The most prominent enzymes associated with damage reversal are photolyases (Sancar, 2003) that can repair UV dimers in some organisms, and O6-alkylguanine-DNA alkyltransferase (AGT) (Pegg 2011) and oxidative demethylases (Sundheim et al., 2008), which can repair some types of alkylated bases.
- Excision repair involves the removal of a damaged nucleotide(s) through cleavage of the sugar phosphate backbone followed by re-synthesis of DNA within the resultant gap. Excision repair of DNA lesions can be mechanistically divided into:
a) Base excision repair (BER) (Dianov and Hübscher, 2013), in which the damaged base is removed by a damage-specific glycosylase prior to incision of the phosphodiester backbone at the resulting abasic site. This leads to an intermediate that contains a DNA strand break, whereby DNA ligase is then recruited to seal the ends of the DNA.
b) Nucleotide excision repair (NER) (Schärer, 2013), in which the DNA strand containing the damaged nucleotide is incised at sites several nucleotides 5’ and 3’ to the site of damage, and a polynucleotide containing the damaged nucleotide is removed prior to DNA resynthesis within the resultant gap and sealing of the ends by DNA ligase.
c) Mismatch repair (MMR) (Li et al., 2016) which does not act on DNA lesions but does recognize mispaired bases resulting from replication errors. In MMR the strand containing the misincorporated base is removed prior to DNA resynthesis.
The major pathway that removes oxidative DNA damage is base excision repair (BER), which can be either monofunctional or bifunctional; in mammals, a specific DNA glycosylase (OGG1: 8-Oxoguanine glycosylase) is responsible for excision of 8-oxoguanine (8-oxoG) and other oxidative lesions (Hu et al., 2005; Scott et al., 2014; Whitaker et al., 2017). We note that long-patch BER is used for the repair of clustered oxidative lesions, which uses several enzymes from DNA replication pathways (Klungland and Lindahl, 1997). These pathways are described in detail in various reviews e.g., (Whitaker et al., 2017).
- Single strand break repair (SSBR) involves different proteins and enzymes depending on the origin of the SSB (e.g., produced as an intermediate in excision repair or due to direct chemical insult) but the same general steps of repair are taken for all SSBs: detection, DNA end processing, synthesis, and ligation (Caldecott, 2014). Poly-ADP-ribose polymerase1 (PARP1) detects and binds unscheduled SSBs (i.e., not deliberately induced during excision repair) and synthesizes PAR as a signal to the downstream factors in repair. PARP1 is not required to initiate SSBR of BER intermediates. The XRCC1 protein complex is then recruited to the site of damage where a common DNA intermediate as BER was generated, and acts as a scaffold for proteins and enzymes required for repair. Depending on the nature of the damaged termini of the DNA strand, different enzymes are required for end processing to generate the substrates that DNA polymerase β (Polβ; short patch repair) or Pol δ/ε (long patch repair) can bind to synthesize over the gap, although end processing is generally done by polynucleotide kinase. Synthesis in long-patch repair displaces a single stranded flap which is excised by flap endonuclease 1 (FEN1). In short-patch repair, the XRCC1/Lig3α complex joins the two ends after synthesis. In long-patch repair, the PCNA/Lig1 complex ligates the ends. (Caldecott, 2014).
- Double strand break repair (DSBR) is necessary to preserve genomic integrity when breaks occur in both strands of a DNA molecule. There are two major pathways for DSBR: homologous recombination (HR), which operates primarily during the S phase of dividing cell types, and nonhomologous end joining (NHEJ), which can function in both dividing and non-dividing cell types. No repair occurs in the M phase (Teruaki Iyama and David M. Wilson III, 2013). DNA repair in mitosis is controversial (Mladenov et al., 2023).
Complex lesions can be created by a single mutagen and can be more difficult to repair, as the mechanism behind how different repair pathways cooperate to address this is still unclear (Aleksandrov et al., 2018). In higher eukaryotes such as mammals, NHEJ is usually the preferred pathway for DNA DSBR. Its use, however, is dependent on the cell type, the gene locus, and the nuclease platform (Miyaoka et al., 2016). The use of NHEJ is also dependent on the cell cycle; NHEJ is generally not the pathway of choice when the cell is in the late S or G2 phase of the cell cycle, or in mitotic cells when the sister chromatid is directly adjacent to the double-strand break (DSB) (Lieber et al., 2003). In these cases, the HR pathway is commonly used for repair of DSBs. Despite this, NHEJ is still used more commonly than HR in human cells. Classical NHEJ (C-NHEJ) is the most common NHEJ repair mechanism, but alternative NHEJ (alt-NHEJ) can also occur, especially in the absence of C-NHEJ and HR.
The process of C-NHEJ in humans requires at least seven core proteins: Ku70, Ku86, DNA-dependent protein kinase complex (DNA-PKcs ), Artemis, X-ray cross-complementing protein 4 (XRCC4), XRCC4-like factor (XLF), and DNA ligase IV (Boboila et al., 2012). When DSBs occur, the Ku proteins, which have a high affinity for DNA ends, will bind to the break site and form a heterodimer. This protects the DNA from exonucleolytic attack and acts to recruit DNA-PKcs, the catalytic subunit, thus forming a trimeric complex on the ends of the DNA strands. Alternative NHEJ, or alt NHEJ, uses small similar sequences in two broken DNA ends to join them together. Unlike the usual repair method (cNHEJ), aNHEJ doesn't need specific proteins like LIG4 and KU. Instead, it relies on the MRN complex to process the breaks. However, alt NHEJ tends to cause mutations by adding or removing bits of DNA during the repair (Chaudhuri and Nussenzweig, 2017). The kinase activity of DNA-PKcs is then triggered, causing DNA-PKcs to auto-phosphorylate and thereby lose its kinase activity; the now phosphorylated DNA-PKcs dissociates from the DNA-bound Ku proteins. The free DNA-PKcs phosphorylates Artemis, an enzyme that possesses 5’-3’ exonuclease and endonuclease activity in the presence of DNA-PKcs and ATP. Artemis is responsible for ‘cleaning up’ the ends of the DNA. For 5’ overhangs, Artemis nicks the overhang, generally leaving a blunt duplex end. For 3’ overhangs, Artemis will often leave a four- or five-nucleotide single stranded overhang (Pardo et al., 2009; Fattah et al., 2010; Lieber et al., 2010). Next, the XLF and XRCC4 proteins form a complex which makes a channel to bind DNA and aligns the ends for efficient ligation via DNA ligase IV (Hammel et al., 2011).
The process of alt-NHEJ is less well understood than C-NHEJ and is a lower fidelity mechanism. Alt-NHEJ is known to involve slightly different core proteins than C-NHEJ and required microhomology repeats, but the steps of the pathway are essentially the same between the two processes (reviewed in Chiruvella et al., 2013). It is established, however, that alt-NHEJ is more error-prone in nature than C-NHEJ, which contributes to incorrect DNA repair. Alt-NHEJ is thus considered primarily to be a backup repair mechanism (reviewed in Chiruvella et al., 2013).
In contrast to NHEJ, HR takes advantage of similar or identical DNA sequences to repair DSBs and is not error-prone (Sung and Klein, 2006). The initiating step of HR is the creation of a 3’ single strand DNA (ss-DNA) overhang. Combinases such as RecA and Rad51 then bind to the ss-DNA overhang, and other accessory factors, including Rad54, help recognize and invade the homologous region on another DNA strand. From there, DNA polymerases are able to elongate the 3’ invading single strand and resynthesize the broken DNA strand using the corresponding sequence on the homologous strand.
Fidelity of DNA Repair
Most DNA repair pathways are extremely efficient. However, in principal, all DNA repair pathways can be overwhelmed when the DNA lesion burden exceeds the capacity of a given DNA repair pathway to recognize and remove the lesion. Exceeded repair capacity may lead to toxicity or mutagenesis following DNA damage. Apart from extremely high DNA lesion burden, inadequate repair may arise through several different specific mechanisms. For example, during repair of DNA containing O6-alkylguanine adducts, AGT irreversibly binds a single O6-alkylguanine lesion and as a result is inactivated (this is termed suicide inactivation, as its own action causes it to become inactivated). Thus, the capacity of AGT to carry out alkylation repair can become rapidly saturated when the DNA repair rate exceeds the de novo synthesis of AGT (Pegg, 2011).
A second mechanism relates to cell specific differences in the cellular levels or activity of some DNA repair proteins. For example, XPA is an essential component of the NER complex. The level of XPA that is active in NER is low in the testes, which may reduce the efficiency of NER in testes as compared to other tissues (Köberle et al., 1999). Likewise, both NER and BER have been reported to be deficient in cells lacking functional p53 (Adimoolam and Ford, 2003; Hanawalt et al., 2003; Seo and Jung, 2004). A third mechanism relates to the importance of the DNA sequence context of a lesion in its recognition by DNA repair enzymes. For example, 8-oxoguanine (8-oxoG) is repaired primarily by BER; the lesion is initially acted upon by a bifunctional glycosylase, OGG1, which carries out the initial damage recognition and excision steps of 8-oxoG repair. However, the rate of excision of 8-oxoG is modulated strongly by both chromatin components (Menoni et al., 2012) and DNA sequence context (Allgayer et al., 2013) leading to significant differences in the repair of lesions situated in different chromosomal locations.
DNA repair is also remarkably error-free. However, misrepair can arise during repair under some circumstances. DSBR is notably error prone, particularly when breaks are processed through NHEJ, during which partial loss of genome information is common at the site of the double strand break (Iyama and Wilson, 2013). This is because NHEJ rejoins broken DNA ends without the use of extensive homology; instead, it uses the microhomology present between the two ends of the DNA strand break to ligate the strand back into one. When the overhangs are not compatible, however, indels (insertion or deletion events), duplications, translocations, and inversions in the DNA can occur. These changes in the DNA may lead to significant issues within the cell, including alterations in the gene determinants for cellular fatality (Moore et al., 1996).
Activation of mutagenic DNA repair pathways to withstand cellular or replication stress either from endogenous or exogenous sources can promote cellular viability, albeit at a cost of increased genome instability and mutagenesis (Fitzgerald et al., 2017). These salvage DNA repair pathways including, Break-induced Replication (BIR) and Microhomology-mediated Break-induced Replication (MMBIR). BIR repairs one-ended DSBs and has been extensively studied in yeast as well as in mammalian systems. BIR and MMBIR are linked with heightened levels of mutagenesis, chromosomal rearrangements and ensuing genome instability (Deem et al., 2011; Sakofsky et al., 2015; Saini et al., 2017; Kramara et al., 2018). In mammalian genomes BIR-like synthesis has been proposed to be involved in late stage Mitotic DNA Synthesis (MiDAS) that predominantly occurs at so-called Common Fragile Sites (CFSs) and maintains telomere length under s conditions of replication stress that serve to promote cell viability (Minocherhomji et al., 2015; Bhowmick et al., 2016; Dilley et al., 2016).
Misrepair may also occur through other repair pathways. Excision repair pathways require the resynthesis of DNA and rare DNA polymerase errors during gap resynthesis will result in mutations (Brown et al., 2011). Errors may also arise during gap resynthesis when the strand that is being used as a template for DNA synthesis contains DNA lesions (Kozmin and Jinks-Robertson, 2013). In addition, it has been shown that sequences that contain tandemly repeated sequences, such as CAG triplet repeats, are subject to expansion during gap resynthesis that occurs during BER of 8-oxoG damage (Liu et al., 2009).

How it is measured or detected:
There is no test guideline for this event. The event is usually inferred from measuring the retention of DNA adducts or the creation of mutations as a measure of lack of repair or incorrect repair. These ‘indirect’ measures of its occurrence are crucial to determining the mechanisms of genotoxic chemicals and for regulatory applications (i.e., determining the best approach for deriving a point of departure). More recently, a fluorescence-based multiplex flow-cytometric host cell reactivation assay (FM-HCR) has been developed to directly measure the ability of human cells to repair plasmid reporters (Nagel et al., 2014).
Indirect Measurement
In somatic and spermatogenic cells, measurement of DNA repair is usually inferred by measuring DNA adduct formation/removal. Insufficient repair is inferred from the retention of adducts and from increasing adduct formation with dose. Insufficient DNA repair is also measured by the formation of increased numbers of mutations and alterations in mutation spectrum. The methods will be specific to the type of DNA adduct that is under study.
Some EXAMPLES are given below for alkylated DNA.
DOSE-RESPONSE CURVE FOR ALKYL ADDUCTS/MUTATIONS: It is important to consider that some adducts are not mutagenic at all because they are very effectively repaired. Others are effectively repaired, but if these repair processes become overwhelmed mutations begin to occur. The relationship (shape of dose-response curve) between exposure to mutagenic agents and mutations provide an indication of whether the removal of adducts occurs, and whether it is more efficient at low doses. Sub-linear dose-response curves (hockey stick or j-shape curves) for mutation induction indicates that adducts are not converted to mutations at low doses. This suggests the effective repair of adducts at low doses, followed by saturation of repair at higher doses (Clewell et al., 2019). Thus, measurement of a clear point of inflection in the dose-response curve for mutations suggests that repair does occur, at least to some extent, at low dosees but that reduced repair efficiency arises above the inflection point. A lack of increase in mutation frequencies (i.e., flat line for dose-response) for a compound showing a dose-dependent increase in adducts would imply that the adducts formed are either not mutagenic or are effectively repaired.
RETENTION OF ALKYL ADDUCTS: Alkylated DNA can be found in cells long after exposure has occurred. This indicates that repair has not effectively removed the adducts. For example, DNA adducts have been measured in hamster and rat spermatogonia several days following exposure to alkylating agents, indicating lack of repair (Seiler et al., 1997; Scherer et al., 1987).
MUTATION SPECTRUM: Shifts in mutation spectrum (i.e., the specific changes in the DNA sequence) following a chemical exposure (relative to non-exposed mutation spectrum) indicates that repair was not operating effectively to remove specific types of lesions. The shift in mutation spectrum is indicative of the types of DNA lesions (target nucleotides and DNA sequence context) that were not repaired. For example, if a greater proportion of mutations occur at guanine nucleotides in exposed cells, it can be assumed that the chemical causes DNA adducts on guanine that are not effectively repaired.
Direct Measurement
Nagel et al. (2014) we developed a fluorescence-based multiplex flow-cytometric host cell reactivation assay (FM-HCR) to measures the ability of human cells to repair plasmid reporters. These reporters contain different types and amounts of DNA damage and can be used to measure repair through by NER, MMR, BER, NHEJ, HR and MGMT.
Please refer to the table below for additional details and methodologies for detecting DNA damage and repair.
Assay Name | References | Description | DNA Damage/Repair Being Measured | OECD Approved Assay
Dose-Response Curve for Alkyl Adducts/ Mutations | Lutz 1991 Clewell 2016 | Creation of a curve plotting the stressor dose and the abundance of adducts/mutations; Characteristics of the resulting curve can provide information on the efficiency of DNA repair | Alkylation, oxidative damage, or DSBs | N/A
Retention of Alkyl Adducts | Seiler 1997 Scherer 1987 | Examination of DNA for alkylation after exposure to an alkylating agent; Presence of alkylation suggests a lack of repair | Alkylation | N/A
Mutation Spectrum | Wyrick 2015 | Shifts in the mutation spectrum after exposure to a chemical/mutagen relative to an unexposed subject can provide an indication of DNA repair efficiency, and can inform as to the type of DNA lesions present | Alkylation, oxidative damage, or DSBs | N/A
DSB Repair Assay (Reporter constructs) | Mao et al., 2011 | Transfection of a GFP reporter construct (and DsRed control) where the GFP signal is only detected if the DSB is repaired; GFP signal is quantified using fluorescence microscopy or flow cytometry | DSBs | N/A
Primary Rat Hepatocyte DNA Repair Assay | Jeffrey and Williams, 2000 Butterworth et al., 1987 | Rat primary hepatocytes are cultured with a 3H-thymidine solution in order to measure DNA synthesis in response to a stressor in non-replicating cells; Autoradiography is used to measure the amount of 3H incorporated in the DNA post-repair | Unscheduled DNA synthesis in response to DNA damage | N/A
Repair synthesis measurement by 3H-thymine incorporation | Iyama and Wilson, 2013 | Measure DNA synthesis in non-dividing cells as indication of gap filling during excision repair | Excision repair | N/A
Comet Assay with Time-Course | Olive et al., 1990 Trucco et al., 1998 - Dunkenberger et al., 2022 | Comet assay is performed with a time-course under alkaline conditions to detect SSBs and DSBs. Quantity of DNA in the tail should decrease as DNA repair progresses | DSBs | Yes (No. 489)
Flow Cytometry | Corneo et al., 2007 | The alt-NHEJ flow cytometer method involves utilizing an extrachromosomal substrate. Green fluorescent protein (GFP) expression is indicative of successful alt-NHEJ activity, contingent on the removal of 10 nucleotides from each end of the DNA and subsequent rejoining within a 9-nucleotide microhomology region. This approach provides a quantitative and visual means to measure the efficiency of alternative non-homologous end joining in cellular processes. | Alt NHEJ | No
Pulsed Field Gel Electro-phoresis (PFGE) with Time-Course | Biedermann et al., 1991 | PFGE assay with a time-course; Quantity of small DNA fragments should decrease as DNA repair progresses | DSBs | N/A
Fluorescence -Based Multiplex Flow-Cytometric Host Reactivation Assay (FM-HCR) | Nagel et al., 2014 | Measures the ability of human cells to repair plasma reporters, which contain different types and amounts of DNA damage; Used to measure repair processes including HR, NHEJ, BER, NER, MMR, and MGMT | HR, NHEJ, BER, NER, MMR, or MGMT | N/A
Alkaline Unwinding Assay with Time Course | Nacci et al. 1991 | DNA is stored in alkaline solutions with DNA-specific dye and allowed to unwind following removal from tissue, increased strand damage associated with increased unwinding. Samples analyzed at different time points to compare remaining damage following repair opportunities | DSBs | Yes (No. 489)
Sucrose Density Gradient Centrifugation with Time Course | Larsen et al. 1982 | Strand breaks alter the molecular weight of the DNA piece. DNA in alkaline solution centrifuged into sugar density gradient, repeated set time apart. The less DNA breaks identified in the assay repeats, the more repair occurred | SSBs | N/A
y-H2AX Foci Staining with Time Course | Mariotti et al. 2013 Penninckx et al. 2021 | Histone H2AX is phosphorylated in the presence of DNA strand breaks, the rate of its disappearance over time is used as a measure of DNA repair | DSBs | N/A
Alkaline Elution Assay with Time Course | Larsen et al. 1982 | DNA with strand breaks elute faster than DNA without, plotted against time intervals to determine the rate at which strand breaks repair | SSBs | N/A
53BP1 foci Detection with Time Course | Penninckx et al. 2021 | 53BP1 is recruited to the site of DNA damage, the rate at which its level decreases over time is used to measure DNA repair | DSBs | N/A
Update - non-endorsed (by You Song, 02/09/2026)
ToxCast/Tox21 assays (invitrodb v4.3): TOX21_DT40_100_LUC; TOX21_DT40_657_LUC; TOX21_ELG1_LUC_Agonist

Taxonomic applicability:
The retention of adducts has been directly measured in many different types of eukaryotic somatic cells (in vitro and in vivo). In male germ cells, work has been done on hamsters, rats and mice. The accumulation of mutation and changes in mutation spectrum has been measured in mice and human cells in culture. Theoretically, saturation of DNA repair occurs in every species (prokaryotic and eukaryotic). The principles of this work were established in prokaryotic models. Nagel et al. (2014) have produced an assay that directly measures DNA repair in human cells in culture.
NHEJ is primarily used by vertebrate multicellular eukaryotes, but it also been observed in plants. Furthermore, it has recently been discovered that some bacteria (Matthews et al., 2014) and yeast (Emerson et al., 2016) also use NHEJ. In terms of invertebrates, most lack the core DNA-PKcs and Artemis proteins; they accomplish end joining by using the RA50:MRE11:NBS1 complex (Chen et al., 2001). HR occurs naturally in eukaryotes, bacteria, and some viruses (Bhatti et al., 2016).
Taxonomic applicability: Inadequate DNA repair is applicable to all species, as they all contain DNA (White & Vijg, 2016).
Life stage applicability: This key event is not life stage specific as any life stage can have poor repair, though as individuals age their repair process become less effective (Gorbunova & Seluanov, 2016).
Sex applicability: There is no evidence of sex-specificity for this key event, with initial rate of DNA repair not significantly different between sexes (Trzeciak et al., 2008).
Evidence for perturbation by a stressor: Multiple studies demonstrate that inadequate DNA repair can occur as a result of stressors such as ionizing and non-ionizing radiation, as well as chemical agents (Kuhne et al., 2005; Rydberg et al., 2005; Dahle et al., 2008; Seager et al., 2012; Wilhelm, 2014; O’Brien et al., 2015).

References:
Adimoolam, S. & J.M. Ford (2003), "p53 and regulation of DNA damage recognition during nucleotide excision repair" DNA Repair (Amst), 2(9): 947-54.
Aleksandrov, Radoslav et al. (2018), “Protein Dynamics in Complex DNA Lesions.” Molecular cell,69(6): 1046-1061.e5. doi:10.1016/j.molcel.2018.02.016
Allgayer, J. et al. (2013), "Modulation of base excision repair of 8-oxoguanine by the nucleotide sequence", Nucleic Acids Res, 41(18): 8559-8571. Doi: 10.1093/nar/gkt620.
Beranek, D.T. (1990), "Distribution of methyl and ethyl adducts following alkylation with monofunctional alkylating agents", Mutation Research, 231(1): 11-30. Doi: 10.1016/0027-5107(90)90173-2.
Bhatti, A. et al., (2016), “Homologous Recombination Biology.”, Encyclopedia Britannica.
Bhowmick, R., S. et al. (2016), "RAD52 Facilitates Mitotic DNA Synthesis Following Replication Stress", Mol Cell, 64:1117-1126. Doi: 10.1016/j.molcel.2016.10.037.
Biedermann, A. K. et al. (1991), “SCID mutation in mice confers hypersensitivity to ionizing radiation and a deficiency in DNA double-strand break repair”, Cell Biology, 88(4): 1394-7. Doi: 10.1073/pnas.88.4.1394.
Boboila, C., F. W. Alt & B. Schwer. (2012), “Classical and alternative end-joining pathways for repair of lymphocyte-specific and general DNA double-strand breaks.” Adv Immunol, 116, 1-49. doi:10.1016/B978-0-12-394300-2.00001-6
Bronstein, S.M. et al. (1991), "Toxicity, mutagenicity, and mutational spectra of N-ethyl-N-nitrosourea in human cell lines with different DNA repair phenotypes", Cancer Research, 51(19): 5188-5197.
Bronstein, S.M. et al. (1992), "Efficient repair of O6-ethylguanine, but not O4-ethylthymine or O2-ethylthymine, is dependent upon O6-alkylguanine-DNA alkyltransferase and nucleotide excision repair activities in human cells", Cancer Research, 52(7): 2008-2011.
Brown, J.A. et al. (2011), "Efficiency and fidelity of human DNA polymerases λ and β during gap-filling DNA synthesis", DNA Repair (Amst)., 10(1):24-33.
Butterworth, E. B. et al., (1987), A protocol and guide for the in vitro rat hepatocyte DNA-repair assay. Mutation Research. 189, 113-21. Doi: 10.1016/0165-1218(87)90017-6.
Caldecott, K. W. (2014), "DNA single-strand break repair", Exp Cell Res, 329(1): 2-8.
Chaudhuri, R.A. and Nussenzweig, A. (2017), “The multifaceted roles of PARP1 in DNA repair and chromatin remodelling”. Nat Rev Mol Cell Biol 18, 610–621. https://doi.org/10.1038/nrm.2017.53
Chen, L. et al., (2001), Promotion of DNA ligase IV-catalyzed DNA end-joining by the Rad50/Mre11/Xrs2 and Hdf1/Hdf2 complexes. Mol Cell. 8(5), 1105-15.
Chiruvella, K. K., Z. Liang & T. E. Wilson, (2013), Repair of Double-Strand Breaks by End Joining. Cold Spring Harbor Perspectives in Biology, 5(5):127-57. Doi: 10.1101/cshperspect.a012757.
Clewell, R. A. et al. (2019). “Dose-dependence of chemical carcinogenicity: Biological mechanisms for thresholds and implications for risk assessment”. Chem Biol Interact. 2019 Mar 1;301:112-127. doi: 10.1016/j.cbi.2019.01.025.
Corneo, B. et al., 2007, "Rag mutations reveal robust alternative end joining”. Nature 449, 483–486 (2007). https://doi.org/10.1038/nature06168
Dahle, J., et al. (2008), “Overexpression of human OGG1 in mammalian cells decreases ultraviolet A induced mutagenesis”, Cancer Letters, Vol.267, Elsevier, Amsterdam, https://doi.org/10.1016/j.canlet.2008.03.002.
Deem, A. et al. (2011), "Break-Induced Replication Is Highly Inaccurate.", PLoS Biol. 9:e1000594. Doi: 10.1371/journal.pbio.1000594.
Dianov, G.L. & U. Hübscher (2013), "Mammalian base excision repair: the forgotten archangel", Nucleic Acids Res., 41(6):3483-90. Doi: 10.1093/nar/gkt076.
Dilley, R.L. et al. Greenberg (2016), "Break-induced telomere synthesis underlies alternative telomere maintenance", Nature, 539:54-58. Doi: 10.1038/nature20099.
Douglas, G.R. et al. (1995), "Temporal and molecular characteristics of mutations induced by ethylnitrosourea in germ cells isolated from seminiferous tubules and in spermatozoa of lacZ transgenic mice", Proceedings of the National Academy of Sciences of the United States of America, 92(16):7485-7489. Doi: 10.1073/pnas.92.16.7485.
Dunkenberger, Logan et al. (2022), “Comet Assay for the Detection of Single and Double-Strand DNA Breaks.” Methods in molecular biology (Clifton, N.J.), 2422: 263-269. doi:10.1007/978-1-0716-1948-3_18
Fattah, F. et al., (2010), Ku regulates the non-homologous end joining pathway choice of DNA double-strand break repair in human somatic cells. PLoS Genet, 6(2), doi:10.1371/journal.pgen.1000855
Fitzgerald, D.M., P.J. Hastings, and S.M. Rosenberg (2017), "Stress-Induced Mutagenesis: Implications in Cancer and Drug Resistance", Ann Rev Cancer Biol, 1:119-140. Doi: 10.1146/annurev-cancerbio-050216-121919.
Gorbunova, V. and A. Seluanov. (2016), “DNA double strand break repair, aging and the chromatin connection”, Mutation Research/Fundamental and Molecular Mechanisms of Mutagenesis, Vol.788/1-2, Elsevier, Amsterdam, http://dx.doi.org/10.1016/j.mrfmmm.2016.02.004.
Hammel, M. et al., (2011), XRCC4 protein interactions with XRCC4-like factor (XLF) create an extended grooved scaffold for DNA ligation and double strand break repair. J Biol Chem, 286(37), 32638-32650. doi:10.1074/jbc.M111.272641.
Hanawalt, P.C., J.M. Ford and D.R. Lloyd (2003), "Functional characterization of global genomic DNA repair and its implications for cancer", Mutation Research, 544(2-3): 107–114.
Harbach, P. R. et al., (1989), “The in vitro unscheduled DNA synthesis (UDS) assay in rat primary hepatocytes”, Mutation Research, 216(2):101-10. Doi:10.1016/0165-1161(89)90010-1.
Iyama, T. and D.M. Wilson III (2013), "DNA repair mechanisms in dividing and non-dividing cells", DNA Repair, 12(8): 620– 636.
Jeffrey, M. A.& M. G. Williams, (2000), “Lack of DNA-damaging Activity of Five Non-nutritive Sweeteners in the Rat Hepatocyte/DNA Repair Assay”, Food and Chemical Toxicology, 38: 335-338. Doi: 10.1016/S0278-6915(99)00163-5.
Köberle, B. et al. (1999), "Defective repair of cisplatin-induced DNA damage caused by reduced XPA protein in testicular germ cell tumours", Curr. Biol., 9(5):273-6. Doi: 10.1016/s0960-9822(99)80118-3.
Kozmin, S.G. & S. Jinks-Robertson S. (2013), “The mechanism of nucleotide excision repair-mediated UV-induced mutagenesis in nonproliferating cells”, Genetics, 193(3): 803-17. Doi: 10.1534/genetics.112.147421.
Kramara, J., B. Osia, and A. Malkova (2018), "Break-Induced Replication: The Where, The Why, and The How", Trends Genet, 34:518-531. Doi: 10.1016/j.tig.2018.04.002.
Kuhne, M., G. Urban and M. Lo (2005), "DNA Double-Strand Break Misrejoining after Exposure of Primary Human Fibroblasts to CK Characteristic X Rays, 29 kVp X Rays and 60Co γ Rays", Radiation. Research, Vol.164/5, Radiation Research Society, Indianapolis, https://doi.org/10.1667/RR3461.1.
Larsen, K.H. et al. (1982), “DNA repair assays as tests for environmental mutagens: A report of the U.S. EPA gene-tox program”, Mutation Research, Vol.98/3, Elsevier, Amsterdam, https://doi.org/10.1016/0165-1110(82)90037-9.
Li Z, A. H. Pearlman, and P. Hsieh (2016), "DNA mismatch repair and the DNA damage response", DNA Repair (Amst), 38:94-101.
Lieber, M. R., (2010), “The mechanism of double-strand DNA break repair by the nonhomologous DNA end-joining pathway.” Annu Rev Biochem. 79:181-211. doi:10.1146/annurev.biochem.052308.093131.
Lieber, M. R. et al., (2003), “Mechanism and regulation of human non-homologous DNA end-joining”, Nat Rev Mol Cell Biol. 4(9):712-720. doi:10.1038/nrm1202.
Liu, Y. et al. (2009), "Coordination between polymerase beta and FEN1 can modulate CAG repeat expansion", J. Biol. Chem., 284(41): 28352-28366. Doi: 10.1074/jbc.M109.050286.
Mao, Z. et al., (2011), “SIRT6 promotes DNA repair under stress by activating PARP1”, Science. 332(6036): 1443-1446. doi:10.1126/science.1202723.
Mariotti, L.G. et al. (2013), “Use of the γ-H2AX Assay to Investigate DNA Repair Dynamics Following Multiple Radiation Exposures”, PLoS ONE, Vol.8/11, PLoS, San Francisco, https://doi.org/10.1371/journal.pone.0079541.
Matthews, L. A., & L. A. Simmons, (2014), “Bacterial nonhomologous end joining requires teamwork”, J Bacteriol. 196(19): 3363-3365. doi:10.1128/JB.02042-14.
Menoni, H. et al. (2012), "Base excision repair of 8-oxoG in dinucleosomes", Nucleic Acids Res. ,40(2): 692-700. Doi: 10.1093/nar/gkr761.
Minocherhomji, S. et al. (2015), "Replication stress activates DNA repair synthesis in mitosis", Nature, 528:286-290. Doi: 10.1038/nature16139.
Miyaoka, Y. et al., (2016), “Systematic quantification of HDR and NHEJ reveals effects of locus, nuclease, and cell type on genome-editing”, Sci Rep, 6, 23549. doi:10.1038/srep23549/.
Mladenov. et al. (2023), . “New Facets of DNA Double Strand Break Repair: Radiation Dose as Key Determinant of HR versus c-NHEJ Engagement”. International journal of molecular sciences, 24(19), 14956. https://doi.org/10.3390/ijms241914956
Moore, J. K., & J. E. Haber, (1996), “Cell cycle and genetic requirements of two pathways of nonhomologous end-joining repair of double-strand breaks in Saccharomyces cerevisiae”, Molecular and Cellular Biology, 16(5), 2164–73. Doi: 10.1128/MCB.16.5.2164.
Nacci, D. et al. (1992), “Application of the DNA alkaline unwinding assay to detect DNA strand breaks in marine bivalves”, Marine Environmental Research, Vol.33/2, Elsevier BV, Amsterdam, https://doi.org/10.1016/0141-1136(92)90134-8.
Nagel, Z.D. et al. (2014), "Multiplexed DNA repair assays for multiple lesions and multiple doses via transcription inhibition and transcriptional mutagenesis", Proc. Natl. Acad. Sci. USA, 111(18):E1823-32. Doi: 10.1073/pnas.1401182111.
O’Brien, J.M. et al. (2015), "Sublinear response in lacZ mutant frequency of Muta™ Mouse spermatogonial stem cells after low dose subchronic exposure to N-ethyl-N-nitrosourea", Environ. Mol. Mutagen., 56(4): 347-55. Doi: 10.1002/em.21932.
Olive, L. P., J. P. Bnath & E. R. Durand, (1990), “Heterogeneity in Radiation-Induced DNA Damage and Repairing Tumor and Normal Cells Measured Using the "Comet" Assay”, Radiation Research. 122: 86-94. Doi: 10.1667/rrav04.1.
Pardo, B., B. Gomez-Gonzalez & A. Aguilera, (2009), “DNA repair in mammalian cells: DNA double-strand break repair: how to fix a broken relationship”, Cell Mol Life Sci, 66(6), 1039-1056. doi:10.1007/s00018-009-8740-3.
Pegg, A.E. (2011), "Multifaceted roles of alkyltransferase and related proteins in DNA repair, DNA damage, resistance to chemotherapy, and research tools", Chem. Res. Toxicol., 4(5): 618-39. Doi: 10.1021/tx200031q.
Penninckx, S. et al. (2021), “Quantification of radiation-induced DNA double strand break repair foci to evaluate and predict biological responses to ionizing radiation”, NAR Cancer, Vol.3/4, Oxford University Press, Oxford, https://doi.org/10.1093/narcan/zcab046.
Rydberg, B. et al. (2005), "Dose-Dependent Misrejoining of Radiation-Induced DNA Double-Strand Breaks in Human Fibroblasts: Experimental and Theoretical Study for High- and Low-LET Radiation", Radiation Research, Vol.163/5, Radiation Research Society, Indianapolis, https://doi.org/10.1667/RR3346.
Sancar, A. (2003), "Structure and function of DNA photolyase and cryptochrome blue-light photoreceptors", Chem Rev., 103(6): 2203-37. Doi: 10.1021/cr0204348.
Saini, N. et al. (2017), "Migrating bubble during break-induced replication drives conservative DNA synthesis", Nature, 502:389-392. Doi: 10.1038/nature12584.
Sakofsky, C.J. et al. (2015), "Translesion Polymerases Drive Microhomology-Mediated Break-Induced Replication Leading to Complex Chromosomal Rearrangements", Mol Cell, 60:860-872. Doi: 10.1016/j.molcel.2015.10.041.
Schärer, O.D. (2013), "Nucleotide excision repair in eukaryotes", Cold Spring Harb. Perspect. Biol., 5(10): a012609. Doi: 10.1101/cshperspect.a012609.
Scherer, E., A.A. Jenner and L. den Engelse (1987), "Immunocytochemical studies on the formation and repair of O6-alkylguanine in rat tissues", IARC Sci Publ., 84: 55-8.
Seiler, F., K. Kamino, M. Emura, U. Mohr and J. Thomale (1997), "Formation and persistence of the miscoding DNA alkylation product O6-ethylguanine in male germ cells of the hamster", Mutat Res., 385(3): 205-211. Doi: 10.1016/s0921-8777(97)00043-8.
Shelby, M.D. and K.R. Tindall (1997), "Mammalian germ cell mutagenicity of ENU, IPMS and MMS, chemicals selected for a transgenic mouse collaborative study", Mutation Research, 388(2-3): 99-109. Doi: 10.1016/s1383-5718(96)00106-4.
Seo, Y.R. and H.J. Jung (2004), "The potential roles of p53 tumor suppressor in nucleotide excision repair (NER) and base excision repair (BER)", Exp. Mol. Med., 36(6): 505-509. Doi: 10.1038/emm.2004.64.
Sundheim, O. et al. (2008), "AlkB demethylases flip out in different ways", DNA Repair (Amst)., 7(11): 1916-1923. Doi: 10.1016/j.dnarep.2008.07.015.
Sung, P., & H. Klein, (2006), “Mechanism of homologous recombination: mediators and helicases take on regulatory functions”, Nat Rev Mol Cell Biol, 7(10), 739-750. Doi:10. 1038/nrm2008.
Trucco, C., et al., (1998), “DNA repair defect i poly(ADP-ribose) polymerase-deficient cell lines”, Nucleic Acids Research. 26(11): 2644–2649. Doi: 10.1093/nar/26.11.2644.
Trzeciak, A.R. et al. (2008), “Age, sex, and race influence single-strand break repair capacity in a human population”, Free Radical Biology & Medicine, Vol. 45, Elsevier, Amsterdam, https://doi.org/10.1016/j.freeradbiomed.2008.08.031.
White, R.R. and J. Vijg. (2016), “Do DNA Double-Strand Breaks Drive Aging?”, Molecular Cell, Vol.63, Elsevier, Amsterdam, http://doi.org/10.1016/j.molcel.2016.08.004.
Wyrick, J.J. & S. A. Roberts, (2015), “Genomic approaches to DNA repair and mutagenesis”, DNA Repair (Amst). 36:146-155. doi: 10.1016/j.dnarep.2015.09.018.
van Zeeland, A.A., A. de Groot and A. Neuhäuser-Klaus (1990), "DNA adduct formation in mouse testis by ethylating agents: a comparison with germ-cell mutagenesis", Mutat. Res., 231(1): 55-62.